Class: transporter

Ligands:
- Approved drug: brivaracetam (inhibitor, inhibition; pIC50 7.0; rat; PMID 14736235)
- Approved drug: levetiracetam (inhibitor, inhibition; pIC50 6.1; rat; PMID 14736235)
- Approved drug: levetiracetam (inhibitor, inhibition, non-selective; pKi 5.8; rat; PMID 8605950)

Target: synaptic vesicle glycoprotein 2A
Family: Atypical SLC22B subfamily
Genes: human SV2A; mouse Sv2a; rat Sv2a